# NhaR regulon

Organism: Escherichia coli K-12 MG1655
Source: RegulonDB 14.5
Regulator type: transcription factor
Targets: 42 genes (20 activated, 17 repressed, 5 both)
Sequences: binding site in capitals, flanks in lower case

The transcription factor NhaR, for "Na+/H+ antiporter Regulator," is dependent on Na+ and controls the transcription of genes involved in adaptation to Na+ and alkaline pH , response to adverse conditions and biofilm formation. This regulator belongs to the LysR family. NhaR is composed of two domains: the amino-terminal domain, which contains the DNA-binding region, and the carboxy-terminal domain, which is possibly responsible for inducer binding . In systematic studies of oligomerization, it was shown that some members of the LysR family, like NhaR, interact with other members of the family to form heterodimers, but the physiological significance of this is unknown . The binding targets for NhaR are 17 nucleotides long.

Regulated transcription units and genes:
- nhaAR (promoter nhaAp1, sigma70): nhaA, Na+:H+ antiporter NhaA; nhaR, DNA-binding transcriptional activator NhaR
    activator when bound to Na+, site ttcttcaataGCTCGTAAAAAACGAATtattcctaca at -66.0 from the transcription start; strong evidence (binding of cellular extracts; electrophoretic mobility shift assay with purified protein evidence; binding of purified proteins; gene expression analysis; high-throughput dna affinity purification (dap) sequencing). PMID 11133959, 1316901, 37152896, 8168494, 8932307, 9312050, 34824476
    activator when bound to Na+, site ctacactataATCTGATTTTAACGATGattcgtgcgg at -34.0 from the transcription start; strong evidence (binding of cellular extracts; electrophoretic mobility shift assay with purified protein evidence; binding of purified proteins; gene expression analysis; high-throughput dna affinity purification (dap) sequencing). PMID 11133959, 1316901, 37152896, 8168494, 9312050, 34824476
    activator when bound to Na+, site gtgcggggtaAAATAGTAAAAACGATCtattcacctg at -3.0 from the transcription start; strong evidence (binding of cellular extracts; electrophoretic mobility shift assay with purified protein evidence; binding of purified proteins; gene expression analysis). PMID 11133959, 1316901, 37152896, 8168494, 8932307, 9312050
    activator when bound to Na+, site cgaattattcCTACACTATAATCTGATtttaacgatg at -44.0 from the transcription start; strong evidence (binding of cellular extracts; electrophoretic mobility shift assay with purified protein evidence; binding of purified proteins; gene expression analysis; high-throughput dna affinity purification (dap) sequencing). PMID 11133959, 1316901, 37152896, 8168494, 8932307, 9312050, 34824476
- rrsA-ileT-alaT-rrlA-rrfA (promoter rrsAp1, sigma70): rrsA, 16S ribosomal RNA; ileT, tRNA-Ile(GAU); alaT, tRNA-Ala(UGC); rrlA, 23S ribosomal RNA; rrfA, 5S ribosomal RNA
    activator when bound to Na+; unrated evidence (electrophoretic mobility shift assay with purified protein evidence; beta-galactosidase reporter gene assay evidence). PMID 37152896
- rrsB-gltT-rrlB-rrfB (promoter rrsBp1, sigma70): rrsB, 16S ribosomal RNA; gltT, tRNA-Glu(UUC); rrlB, 23S ribosomal RNA; rrfB, 5S ribosomal RNA
    activator when bound to Na+; unrated evidence (electrophoretic mobility shift assay with purified protein evidence; beta-galactosidase reporter gene assay evidence). PMID 37152896
- rrsB-gltT-rrlB-rrfB (promoter rrsBp2, sigma70): rrsB, 16S ribosomal RNA; gltT, tRNA-Glu(UUC); rrlB, 23S ribosomal RNA; rrfB, 5S ribosomal RNA
    activator when bound to Na+; unrated evidence (electrophoretic mobility shift assay with purified protein evidence; beta-galactosidase reporter gene assay evidence). PMID 37152896
- rrsG-gltW-rrlG-rrfG (promoter rrsGp1, sigma70): rrsG, 16S ribosomal RNA; gltW, tRNA-Glu(UUC); rrlG, 23S ribosomal RNA; rrfG, 5S ribosomal RNA
    activator when bound to Na+; unrated evidence (electrophoretic mobility shift assay with purified protein evidence; beta-galactosidase reporter gene assay evidence). PMID 37152896
- rrsG-gltW-rrlG-rrfG (promoter rrsGp2, sigma70): rrsG, 16S ribosomal RNA; gltW, tRNA-Glu(UUC); rrlG, 23S ribosomal RNA; rrfG, 5S ribosomal RNA
    activator when bound to Na+; unrated evidence (electrophoretic mobility shift assay with purified protein evidence; beta-galactosidase reporter gene assay evidence). PMID 37152896
- rrsH-ileV-alaV-rrlH-rrfH (promoter rrsHp1, sigma70): rrsH, 16S ribosomal RNA; ileV, tRNA-Ile(GAU); alaV, tRNA-Ala(UGC); rrlH, 23S ribosomal RNA; rrfH, 5S ribosomal RNA
    activator when bound to Na+; unrated evidence (electrophoretic mobility shift assay with purified protein evidence; beta-galactosidase reporter gene assay evidence). PMID 37152896
- rrsH-ileV-alaV-rrlH-rrfH (promoter rrsHp2, sigma70): rrsH, 16S ribosomal RNA; ileV, tRNA-Ile(GAU); alaV, tRNA-Ala(UGC); rrlH, 23S ribosomal RNA; rrfH, 5S ribosomal RNA
    activator when bound to Na+; unrated evidence (electrophoretic mobility shift assay with purified protein evidence; beta-galactosidase reporter gene assay evidence). PMID 37152896
- rrsC-gltU-rrlC-rrfC (promoter rrsCp1, sigma70): rrsC, 16S ribosomal RNA; gltU, tRNA-Glu(UUC); rrlC, 23S ribosomal RNA; rrfC, 5S ribosomal RNA
    repressor when bound to Na+; unrated evidence (electrophoretic mobility shift assay with purified protein evidence; beta-galactosidase reporter gene assay evidence). PMID 37152896
- rrsC-gltU-rrlC-rrfC (promoter rrsCp2, sigma70): rrsC, 16S ribosomal RNA; gltU, tRNA-Glu(UUC); rrlC, 23S ribosomal RNA; rrfC, 5S ribosomal RNA
    repressor when bound to Na+; unrated evidence (electrophoretic mobility shift assay with purified protein evidence; beta-galactosidase reporter gene assay evidence). PMID 37152896
- rrsD-ileU-alaU-rrlD-rrfD-thrV-rrfF (promoter rrsDp1, sigma70): rrsD, 16S ribosomal RNA; ileU, tRNA-Ile(GAU); alaU, tRNA-Ala(UGC); rrlD, 23S ribosomal RNA; rrfD, 5S ribosomal RNA; thrV, tRNA-Thr(GGU); rrfF, 5S ribosomal RNA
    repressor when bound to Na+; unrated evidence (electrophoretic mobility shift assay with purified protein evidence; beta-galactosidase reporter gene assay evidence). PMID 37152896
- rrsD-ileU-alaU-rrlD-rrfD-thrV-rrfF (promoter rrsDp2, sigma70): rrsD, 16S ribosomal RNA; ileU, tRNA-Ile(GAU); alaU, tRNA-Ala(UGC); rrlD, 23S ribosomal RNA; rrfD, 5S ribosomal RNA; thrV, tRNA-Thr(GGU); rrfF, 5S ribosomal RNA
    repressor when bound to Na+; unrated evidence (electrophoretic mobility shift assay with purified protein evidence; beta-galactosidase reporter gene assay evidence). PMID 37152896
- rrsE-gltV-rrlE-rrfE (promoter rrsEp1, sigma70): rrsE, 16S ribosomal RNA; gltV, tRNA-Glu(UUC); rrlE, 23S ribosomal RNA; rrfE, 5S ribosomal RNA
    repressor when bound to Na+; unrated evidence (electrophoretic mobility shift assay with purified protein evidence; beta-galactosidase reporter gene assay evidence). PMID 37152896
- rrsE-gltV-rrlE-rrfE (promoter rrsEp2, sigma70): rrsE, 16S ribosomal RNA; gltV, tRNA-Glu(UUC); rrlE, 23S ribosomal RNA; rrfE, 5S ribosomal RNA
    repressor when bound to Na+; unrated evidence (electrophoretic mobility shift assay with purified protein evidence; beta-galactosidase reporter gene assay evidence). PMID 37152896
- rrsA-ileT-alaT-rrlA-rrfA (promoter rrsAp2, sigma70): rrsA, 16S ribosomal RNA; ileT, tRNA-Ile(GAU); alaT, tRNA-Ala(UGC); rrlA, 23S ribosomal RNA; rrfA, 5S ribosomal RNA
    repressor when bound to Na+; unrated evidence (electrophoretic mobility shift assay with purified protein evidence; beta-galactosidase reporter gene assay evidence). PMID 37152896
- rsd: rsd, regulator of sigma D
    repressor when bound to Na+; strong evidence (binding of purified proteins; quantitative reverse transcription polymerase chain reaction evidence). PMID 36902154
- rmf: rmf, ribosome modulation factor
    repressor when bound to Na+; strong evidence (binding of purified proteins; quantitative reverse transcription polymerase chain reaction evidence). PMID 36902154
- osmC (promoter osmCp1, sigma70): osmC, osmotically inducible peroxiredoxin OsmC
    activator when bound to Na+, site gccggattttATTCGGAATATCCTGCTtatcctcgtg at -42.0 from the transcription start; strong evidence (binding of cellular extracts; site mutation; electrophoretic mobility shift assay with purified protein evidence; gene expression analysis; high-throughput dna affinity purification (dap) sequencing). PMID 11577158, 12867437, 37152896, 34824476
- pgaABCD (promoter pgaAp): pgaA, partially deacetylated poly-β-1,6-N-acetyl-D-glucosamine export porin; pgaB, poly-β-1,6-N-acetyl-D-glucosamine N-deacetylase and β-1,6 glycoside hydrolase; pgaC, poly-N-acetyl-D-glucosamine synthase subunit PgaC; pgaD, poly-N-acetyl-D-glucosamine synthase subunit PgaD
    activator when bound to Na+, site tcatcaggacTTTCGAAAAATCCGAAAtcatgcatcg at -63.0 from the transcription start; strong evidence (a person inferred or reviewed a computer inference of sequence function based on similarity to a consensus sequence.; binding of purified proteins; electrophoretic mobility shift assay with purified protein evidence; gene expression analysis; high-throughput dna affinity purification (dap) sequencing). PMID 16997959, 18445167, 37152896, 34824476
    activator when bound to Na+, site cgaaatcatgCATCGGAATTTACTGATttaattattt at -41.0 from the transcription start; strong evidence (a person inferred or reviewed a computer inference of sequence function based on similarity to a consensus sequence.; binding of purified proteins; electrophoretic mobility shift assay with purified protein evidence; gene expression analysis; high-throughput dna affinity purification (dap) sequencing). PMID 16997959, 18445167, 37152896, 34824476

Encoded by: nhaR
Also called: YaaB; AntO; NhaR
Active forms: NhaR-Na+ DNA-binding transcriptional activator
Effectors that activate it: Na+
